A compound

## Properties
Formula: C46H94NO8P
Exact mass: 819.6717
Mol weight: 820.21

## Reactions
CDP-2,3-bis-(O-phytanyl)-sn-glycerol + L-Serine <=> CMP + this compound (R10441, EC 2.7.8.38)

Name of this compound: 2,3-Bis-(O-phytanyl)-sn-glycero-1-phospho-L-serine
KEGG compound C20628

## Cross-references
PubChem: 172232352
ChEBI: 190263
